glucose-6-phosphate 1-dehydrogenase
KEGG ortholog K00036
Symbol: G6PD, zwf
EC: 1.1.1.49, 1.1.1.363

Reactions catalysed
D-Glucose 6-phosphate + NADP+ <=> D-Glucono-1,5-lactone 6-phosphate + NADPH + H+ (R00835)
beta-D-Glucose 6-phosphate + NADP+ <=> D-Glucono-1,5-lactone 6-phosphate + NADPH + H+ (R02736)
beta-D-Glucose 6-phosphate + NAD+ <=> D-Glucono-1,5-lactone 6-phosphate + NADH + H+ (R10907)

Pathways
Pentose phosphate pathway (map00030)
Glutathione metabolism (map00480)
Metabolic pathways (map01100)
Biosynthesis of secondary metabolites (map01110)
Microbial metabolism in diverse environments (map01120)
Carbon metabolism (map01200)
Central carbon metabolism in cancer (map05230)
Diabetic cardiomyopathy (map05415)

Modules
Pentose phosphate pathway (Pentose phosphate cycle) (M00004)
Pentose phosphate pathway, oxidative phase, glucose-6P => ribulose-5P (M00006)
Entner-Doudoroff pathway, glucose-6P => glyceraldehyde-3P + pyruvate (M00008)

Diseases
Malaria (H00361)
Anemia due to disorders of glutathione metabolism (H00668)
Glucose 6-phosphate dehydrogenase deficiency (H01375)
Congenital nonspherocytic hemolytic anemia (H02999)

Functional classification
KEGG Orthology (KO) > Brite Hierarchies > Protein families: signaling and cellular processes > Exosome
Enzymes > 1. Oxidoreductases > 1.1  Acting on the CH-OH group of donors > 1.1.1  With NAD+ or NADP+ as acceptor > 1.1.1.49  glucose-6-phosphate dehydrogenase (NADP+)
Enzymes > 1. Oxidoreductases > 1.1  Acting on the CH-OH group of donors > 1.1.1  With NAD+ or NADP+ as acceptor > 1.1.1.363  glucose-6-phosphate dehydrogenase [NAD(P)+]
Exosome > Exosomal proteins > Exosomal proteins of breast cancer cells
Exosome > Exosomal proteins > Exosomal proteins of colorectal cancer cells
Exosome > Exosomal proteins > Exosomal proteins of bladder cancer cells

Genes in model organisms
Homo sapiens (human): G6PD
Mus musculus (house mouse): G6pd2, G6pdx
Drosophila melanogaster (fruit fly): Zw, CG7140
Caenorhabditis elegans (nematode): gspd-1
Saccharomyces cerevisiae (budding yeast): ZWF1
Arabidopsis thaliana (thale cress): G6PD4, G6PD3, G6PD5, G6PD2, G6PD1, G6PD6
Escherichia coli K-12 MG1655: zwf
Bacillus subtilis subsp. subtilis 168: zwf
Rattus norvegicus (rat): G6pd
Danio rerio (zebrafish): g6pd
Schizosaccharomyces pombe (fission yeast): gcd1, zwf1, SPOM_SPAC3C7.13C
Oryza sativa japonica (Japanese rice): 4329889, 4332659, 4333103, 4336209, 4342988
Mycobacterium tuberculosis H37Rv: zwf1, zwf2
Pseudomonas aeruginosa PAO1: zwf, PA5439
Synechocystis sp. PCC 6803: zwf

Cross-references
COG: COG0364
GO: 0004345

References
Camardella L et al. Glucose 6-phosphate dehydrogenase from human erythrocytes: identification of N-acetyl-alanine at the N-terminus of the mature protein. Biochem Biophys Res Commun 207:331-8 (1995) PMID:7857286
Iyer RB et al. Cloning, expression, and characterization of the gsdA gene encoding thermophilic glucose-6-phosphate dehydrogenase from Aquifex aeolicus. Extremophiles 6:283-9 (2002) PMID:12215813 [EC:1.1.1.49]
Olive C et al. Glucose 6-phosphate dehydrogenase from Leuconostoc mesenteroides. Kinetic studies. J Biol Chem 246:2047-57 (1971) PMID:4396688 [EC:1.1.1.363]
